Possible Homo sapiens genes, matched automatically to the figure's text: MAL

Caption: In conditions of low glucose uptake and flux through glycolysis (left), the glucose flux that passes through glycolysis and generates NADH is balanced by a mitochondrial shuttling mechanism. In conditions of high glucose uptake and flux (right), the capacity of the malate-aspartate shuttle to regenerate NAD+ can be saturated and lactate dehydrogenase activity is required to regenerate NAD+. A proposition is that this behavior can explain the Warburg effect. The thickness of the arrows represents relative magnitudes of flux at different points in the glycolytic pathway. (inset) The malate-aspartate shuttle: a series of oxidation-reduction reactions and anti-porter based trafficking of intermediate metabolites that begins with the oxidation of malate and end with reduction of aspartate in a series of six reactions. Directed arrows denote the conversion of substrate to product. The net result is a regeneration of NAD+ in the cytosol and production of NADH in the mitochondria. Abbreviations: MAL – malate, ASP – aspartate, αKG – alpha-ketoglutarate, OAA – oxaloacetate, and GLU – glutamate.
Paper: Metabolic flux and the regulation of mammalian cell growth. Jason W. Locasale, et al. Cell Metab. ;14(4):443-451. PMC3196640, F1a
Pathway figure: Metabolic flux and the regulation of mammalian cell growth
